MNXR150909: (2E,6E)-farnesyl diphosphate lyase (cyclizing, (+)-alpha-santalene-forming)

Reaction: diphosphate (MNXM11) + (+)-alpha-santalene (MNXM735743) = (2E,6E)-farnesyl diphosphate (MNXM1363833)
Mass and charge balanced.
Compounds:
- diphosphate (MNXM11; chebi:33019), HO7P2, charge -3, SMILES [H]OP(=O)([O-])OP(=O)([O-])[O-]
- (+)-alpha-santalene (MNXM735743; chebi:61677), C15H24, charge 0, SMILES CC(C)=CCC[C@]1(C)[C@H]2C[C@@H]3[C@H](C2)[C@@]31C
- (2E,6E)-farnesyl diphosphate (MNXM1363833; chebi:175763), C15H25O7P2, charge -3, SMILES CC(C)=CCC/C(C)=C/CC/C(C)=C/COP(=O)([O-])OP(=O)([O-])[O-]
EC numbers: 4.2.3.82 (alpha-santalene synthase)

The same reaction in each source database:
- KEGG R10733 ((2E,6E)-farnesyl diphosphate lyase (cyclizing, (+)-alpha-santalene-forming)): trans,trans-Farnesyl diphosphate <=> (+)-alpha-Santalene + Diphosphate
- MetaCyc RXN-12493: (2E,6E)-farnesyl diphosphate => (+)-alpha-santalene + diphosphate
- Rhea 31435: (2E,6E)-farnesyl diphosphate = (+)-alpha-santalene + diphosphate
- ModelSEED rxn22946 ((2E,6E)-farnesyl diphosphate lyase (cyclizing, (+)-alpha-santalene-forming); RXN-12493.c; alpha-santalene synthase): Farnesyldiphosphate = PPi + H+ + (+)-alpha-Santalene
